matrix side
Organism: Homo sapiens
Source: Ramilowski location, location

Members (37):
CDS2, COQ4, COQ7, CPT2, CRAT, FECH, MTG1, NDUFA1, NDUFA12, NDUFA13, NDUFA2, NDUFA4, NDUFA5, NDUFA6, NDUFA7, NDUFB1, NDUFB10, NDUFB2, NDUFB3, NDUFB4, NDUFB5, NDUFB6, NDUFB8, NDUFB9, NDUFC1, NDUFC2, NDUFS2, NDUFS4, NDUFS6, NDUFV1, NDUFV3, NNT, NOA1, PAM16, SDHA, SDHB, UQCRC2